# T-box(Leu) regulon

Organism: Lactobacillus casei ATCC 334
Source: RegPrecise 3
Regulator type: RNA regulatory element
Size: 1 genes in 1 operons
Method: comparative genomics reconstruction; positions are relative to the first gene's start codon

Regulated operons:
- leuS. Element: AACGAACAAAGGAGT... at -238 (score 81.7). Genes: leuS (LSEI_0883): Leucyl-tRNA synthetase (EC 6.1.1.4).

Biological process: Amino acid metabolism
Effector: Leu-tRNA
Regulator family: RF00230
Regulog: T-box(Leu) - Lactobacillaceae
